Tnfsf11: innate immunity interactions
Curated in InnateDB. Organism: Mus musculus.

- Nfatc3 transcriptionally up-regulates Tnfsf11 (transcriptional regulation; Tnfsf11 DNA). chromatin immunoprecipitation assay, osteoblast, osteoblast, PMID 21514407